Tetrahydrofolate interconversion in Thermus thermophilus (strain ATCC BAA-163 / DSM 7039 / HB27)

Class: One-carbon metabolism

Member: Formate--tetrahydrofolate ligase, gene fhs (TT_C1707), UniProt Q72GY9, EC 6.3.4.3
  (6S)-5,6,7,8-tetrahydrofolate + formate + ATP = (6R)-10-formyltetrahydrofolate + ADP + phosphate [RHEA:20221]
  Evidence for the pathway: by sequence model
Member: Bifunctional protein FolD, gene folD (TT_C0755), UniProt Q72JL7, EC 1.5.1.5, 3.5.4.9
  (6R)-5,10-methylene-5,6,7,8-tetrahydrofolate + NADP(+) = (6R)-5,10-methenyltetrahydrofolate + NADPH [RHEA:22812]
  (6R)-5,10-methenyltetrahydrofolate + H2O = (6R)-10-formyltetrahydrofolate + H(+) [RHEA:23700]
  Function: Catalyzes the oxidation of 5,10-methylenetetrahydrofolate to 5,10-methenyltetrahydrofolate and then the hydrolysis of 5,10-methenyltetrahydrofolate to 10-formyltetrahydrofolate.
  Evidence for the pathway: by sequence model
Member: Serine hydroxymethyltransferase, gene glyA (TT_C1160), UniProt Q72IH2, EC 2.1.2.1
  (6R)-5,10-methylene-5,6,7,8-tetrahydrofolate + glycine + H2O = (6S)-5,6,7,8-tetrahydrofolate + L-serine [RHEA:15481]
  Cofactors: pyridoxal 5'-phosphate
  Location: Cytoplasm
  Evidence for the pathway: by sequence model
